# SARS coronavirus accessory protein 7a
KEGG ortholog K24581
Symbol: 7a

## Pathways
* Viral genome structure (map03230)
* Virion - Coronavirus (map03262)
* Coronavirus disease - COVID-19 (map05171)

## Networks
* SARS coronavirus 2 (SARS-CoV-2) (nt06171)
* TLR signaling (nt06517)
* SARS-CoV-2 nsp6/13 and ORF7a/7b to IFN signaling pathway (N01322)

## Functional classification
* KEGG Orthology (KO) > Brite Hierarchies > Viral protein families > Viral proteins
* Viral proteins > +ssRNA viruses > Coronavirus

## References
* Wu F et al. A new coronavirus associated with human respiratory disease in China. Nature 579:265-269 (2020) PMID:32015508
